Reaction: Cinnamoyl-CoA + Benzyl alcohol <-> Coenzyme A + Benzyl cinnamate (SABIO-RK)
MetaNetX Reaction: MNXR172650

Clarkia breweri: benzyl alcohol O-benzoyltransferase (EC 2.3.1.196), Q8GT21. Source: Characterization of an acyltransferase capable of synthesizing benzylbenzoate and other volatile esters in flowers and damaged leaves of Clarkia breweri (PMID 12226525).
  Benzyl alcohol + Cinnamoyl-CoA => Benzyl cinnamate + Coenzyme A; tissue flower; rate law Michaelis-Menten; recombinant; pH 7.7, 22 °C; Km(Cinnamoyl-CoA) 0.000464 M, kcat/Km(Cinnamoyl-CoA) 9e+08 M^-1 s^-1, kcat 0.4 s^-1